Organism: Pseudomonas aeruginosa PAO1
Location: Cytoplasmic
General function: regulation of transcription, DNA-templated, regulation of toluene catabolic process
Specific function: DNA binding, sequence-specific DNA binding transcription factor activity

Gene Ontology
Function: DNA binding; sequence-specific DNA binding transcription factor activity
Process: regulation of transcription, DNA-templated; regulation of toluene catabolic process

Protein: transcriptional regulator XylS (xylS, PA2519)